Reaction: luteolin + D-glucose = luteolin 7-O-beta-D-glucoside + H2O
Mass and charge balanced.
Compounds:
- luteolin (MNXM1086; chebi:57545), C15H9O6, charge -1, SMILES O=C1C=C(C2=CC(O)=C(O)C=C2)OC2=CC([O-])=CC(O)=C12
- D-glucose (MNXM1364061; chebi:4167), C6H12O6, charge 0, SMILES OC[C@H]1OC(O)[C@H](O)[C@@H](O)[C@@H]1O
- luteolin 7-O-beta-D-glucoside (MNXM733766; chebi:77791), C21H19O11, charge -1, SMILES O=C1C=C(C2=CC(O)=C(O)C=C2)OC2=CC(O[C@@H]3O[C@H](CO)[C@@H](O)[C@H](O)[C@H]3O)=CC([O-])=C12
- H2O (WATER; mnx:WATER), H2O, charge 0, SMILES [H]O[H]

The same reaction in each source database:
- MetaCyc: luteolin 7-O-beta-D-glucoside + H2O => luteolin + D-glucopyranose + H+

Names: glycosylceramidase
EC numbers: 3.2.1.62 (glycosylceramidase)
Source identifiers: MetaCyc RXN-22889
MetaNetX MNXR199621
